Relations of Homo sapiens LINC02812 in Comparative Toxicogenomics Database, through Pathway Commons

LINC02812 is affected by S-(1,2-dichlorovinyl)-L-cysteine [PMID 35811015]; lipopolysaccharide [PMID 35811015].